sanggenone C
Rattus norvegicus, Comparative Toxicogenomics Database, MeSH C477157

Sanggenone C results in decreased expression of protein:
- Bax, Limk1, Limk2, Rhoa, Rock1, Rock2 (PMID 32240450)

Sanggenone C results in decreased secretion of protein:
- Il1b, Il4, Tnf (PMID 32240450)

Sanggenone C results in increased expression of protein:
- Bcl2 (PMID 32240450)

Sanggenone C results in decreased phosphorylation of protein:
- Cfl1 (PMID 32240450)

Interactions in context:
- sanggenone C inhibits the reaction [Oxygen deficiency results in decreased expression of ATG5 mRNA] (PMID 28983604)
- sanggenone C inhibits the reaction [Oxygen deficiency results in increased expression of BAX protein] (PMID 28983604)
- sanggenone C inhibits the reaction [Oxygen deficiency results in decreased expression of BCL2 protein] (PMID 28983604)
- sanggenone C inhibits the reaction [Oxygen deficiency results in decreased expression of BECN1 mRNA] (PMID 28983604)
- sanggenone C inhibits the reaction [Oxygen deficiency results in increased cleavage of CASP3 protein] (PMID 28983604)
- sanggenone C results in decreased expression of and results in decreased cleavage of CASP3 protein (PMID 32240450)
- sanggenone C inhibits the reaction [Oxygen deficiency results in increased phosphorylation of FOXO3 protein] (PMID 28983604)
- sanggenone C inhibits the reaction [Oxygen deficiency results in increased expression of IL1B mRNA] (PMID 28983604)
- sanggenone C inhibits the reaction [Oxygen deficiency results in increased expression of IL6 mRNA] (PMID 28983604)
- sanggenone C inhibits the reaction [Oxygen deficiency results in increased phosphorylation of MTOR protein] (PMID 28983604)
- sanggenone C inhibits the reaction [Phenylephrine affects the localization of NFATC1 protein] (PMID 28849031)
- sanggenone C inhibits the reaction [Oxygen deficiency results in decreased expression of [PRKAA1 protein binds to PRKAA2 protein]] (PMID 28983604)
- sanggenone C inhibits the reaction [Oxygen deficiency results in increased expression of TNF mRNA] (PMID 28983604)

Effects on cell and tissue processes:
- sanggenone C inhibits the reaction [Oxygen deficiency results in increased apoptotic process], in Myoblasts, Cardiac, Cell Line (PMID 28983604)
- sanggenone C results in decreased apoptotic process, in Serum (PMID 32240450)
- sanggenone C inhibits the reaction [Oxygen deficiency results in decreased autophagy], in Myoblasts, Cardiac, Cell Line (PMID 28983604)
- RHOA protein inhibits the reaction [sanggenone C results in decreased cellular response to oxidative stress], in PC12 Cells (PMID 32240450)
- [sanggenone C results in decreased cellular response to oxidative stress] which results in decreased abundance of Malondialdehyde, in Brain (PMID 32240450)
- [sanggenone C results in decreased cellular response to oxidative stress] which results in decreased abundance of Reactive Oxygen Species, in Brain (PMID 32240450)
- sanggenone C inhibits the reaction [[Oxygen deficiency results in increased negative regulation of nitric oxide biosynthetic process] which results in decreased abundance of Nitric Oxide], in Myoblasts, Cardiac, Cell Line (PMID 28983604)
- sanggenone C inhibits the reaction [Oxygen deficiency results in increased negative regulation of superoxide dismutase activity], in Myoblasts, Cardiac, Cell Line (PMID 28983604)
- RHOA protein inhibits the reaction [sanggenone C results in decreased neuroinflammatory response], in PC12 Cells (PMID 32240450)
- [sanggenone C results in decreased neuroinflammatory response] which results in decreased secretion of IL1B protein, in Serum (PMID 32240450)
- [sanggenone C results in decreased neuroinflammatory response] which results in decreased secretion of IL4 protein, in Serum (PMID 32240450)
- [sanggenone C results in decreased neuroinflammatory response] which results in decreased secretion of TNF protein, in Serum (PMID 32240450)
- sanggenone C inhibits the reaction [[Oxygen deficiency results in increased positive regulation of reactive oxygen species biosynthetic process] which results in increased abundance of Reactive Oxygen Species], in Myoblasts, Cardiac, Cell Line (PMID 28983604)
